MMP25: pathway-derived functional interactions
Reactome functional interaction network. Organism: Homo sapiens.

MMP25 acts on [catalysis] ACTA1, ACTA2, ACTB, ACTBL2, ACTC1, ACTG1, ACTG2, ACTR2, CDH1, CDH3, CTNNA1, CTNNA2, CTNNB1, JUP.